Caption: Pathways of sucrose and glucose metabolism in L. reuteri ATCC 55730 as proposed by the metabolic flux analysis, annotated genome sequence, and in vitro enzyme assays. The fluxes (mol·mol biomass−1·h−1) represent those of cultures on 50 g·liter−1 sucrose, 50 g·liter−1 glucose, and 25 g·liter−1 glucose plus 25 g·liter−1 fructose. Fru, fructose; Man, mannitol; G1P, glucose-1-phosphate; G6P, glucose-6-phosphate; 6PG, 6-phosphogluconate; R5P, ribulose-5-phosphate; X5P, xylulose-5-phosphate; AcP, acetyl phosphate; AcCoA, acetyl coenzyme A; F6P, fructose-6-phosphate; FBP, fructose-1,6-bisphosphate; DHAP, dihydroxyacetone phosphate; GAP, glyceraldehyde-3-phosphate; Pyr, pyruvate.
Paper: Phosphoketolase Pathway Dominates in Lactobacillus reuteri ATCC 55730 Containing Dual Pathways for Glycolysis . Emma Årsköld, et al. J Bacteriol. 2008 Jan;190(1):206-212. PMC2223725, F3
Pathway figure: Pathways of sucrose and glucose metabolism in L
